Organism: Geobacillus thermodenitrificans (strain NG80-2)

Sub-pathway: L-glutamate 5-semialdehyde from L-glutamate
Step 1 of 2: Glutamate 5-kinase, gene proB (GTNG_1932), UniProt A4IPN3, EC 2.7.2.11
  L-glutamate + ATP = L-glutamyl 5-phosphate + ADP [RHEA:14877]
  Location: Cytoplasm
  Function: Catalyzes the transfer of a phosphate group to glutamate to form L-glutamate 5-phosphate.
  Evidence for the pathway: by sequence model
Step 2 of 2: Gamma-glutamyl phosphate reductase, gene proA (GTNG_1933), UniProt A4IPN4, EC 1.2.1.41
  L-glutamate 5-semialdehyde + phosphate + NADP(+) = L-glutamyl 5-phosphate + NADPH + H(+) [RHEA:19541]
  Location: Cytoplasm
  Function: Catalyzes the NADPH-dependent reduction of L-glutamate 5-phosphate into L-glutamate 5-semialdehyde and phosphate. The product spontaneously undergoes cyclization to form 1-pyrroline-5-carboxylate.
  Evidence for the pathway: by sequence model

Pathway: L-proline biosynthesis (amino-acid biosynthesis) in Geobacillus thermodenitrificans (strain NG80-2).
